MNXR203116: reaction in the MetaNetX namespace

Reaction: (3S,4S,5S)-3,4,5-trihydroxy-2-oxohexanoate = 3-hydroxypyruvate + (S)-lactaldehyde
Mass and charge balanced.
Compounds:
- (3S,4S,5S)-3,4,5-trihydroxy-2-oxohexanoate (MNXM1411673; chebi:231438), C6H9O6, charge -1, SMILES C[C@H](O)[C@H](O)[C@H](O)C(=O)C(=O)[O-]
- 3-hydroxypyruvate (MNXM392; chebi:17180), C3H3O4, charge -1, SMILES O=C([O-])C(=O)CO
- (S)-lactaldehyde (MNXM732880; chebi:18041), C3H6O2, charge 0, SMILES C[C@H](O)C=O

The same reaction in each source database:
- Rhea 80071: (S)-lactaldehyde + 3-hydroxypyruvate = (3S,4S,5S)-3,4,5-trihydroxy-2-oxohexanoate
